A compound

Properties:
* Formula: C20H25N3O7S
* Exact mass: 451.1413
* Mol weight: 451.4934

Reactions:
* (1R,2S)-Naphthalene 1,2-oxide + Glutathione <=> this compound (R07002, EC 2.5.1.18)
* this compound <=> (1R)-Hydroxy-(2R)-N-acetyl-L-cysteinyl-1,2-dihydronaphthalene (R07005)

Pathways:
* Metabolism of xenobiotics by cytochrome P450 (map00980)

This compound is (1R)-Hydroxy-(2R)-glutathionyl-1,2-dihydronaphthalene.
KEGG compound C14791

Cross-references:
* PubChem: 17395789
* ChEBI: 33995
* NIKKAJI: J2.789.352J
